EC 2.3.1.299: sphingoid base N-stearoyltransferase (BRENDA) (part 1 of 2)
Reaction: stearoyl-CoA + a sphingoid base = an N-(stearoyl)-sphingoid base + CoA
Class: Transferases > Acyltransferases > Transferring groups other than aminoacyl groups
Synonyms: (dihydro)-ceramide synthase, (dihydro)ceramide synthase, ceramide synthase, ceramide synthase 1, CerS1, LASS1, longevity assurance homologue 1, longevity assurance homologue 1 of yeast Lag1, mammalian ceramide synthase 1, More, stearoyl-CoA : sphingosine stearoyltransferase, UOG1
KEGG pathways: Sphingolipid metabolism
BRENDA pathways: ceramide biosynthesis
MetaCyc pathways: ceramide de novo biosynthesis; sphingolipid biosynthesis (plants)

Protein in Homo sapiens: CERS1 (P27544) [Sridevi 2009, Lahiri 2009, Mullen 2011, Mizutani 2008, Lim 2016]; Cers1 (P27545) [Couttas 2015]; studied in [Separovic 2012, Mullen 2012, Kim 2012, Couttas 2016, Wang 2017]
Natural substrates and products in Homo sapiens: sphinganine + stearoyl-CoA -> N-stearoylsphinganine + CoA [Sridevi 2009, Lahiri 2009]; sphingosine + stearoyl-CoA -> N-stearoylsphingosine + CoA [Mullen 2011]; dihydrosphingosine + 2-hydroxystearoyl-CoA -> N-2-hydroxystearoylsphingosine + CoA [Mizutani 2008]; dihydrosphingosine + stearoyl-CoA -> N-stearoyldihydrosphingosine + CoA [Mizutani 2008, Lim 2016]; dihydrosphingosine + palmitoyl-CoA -> N-palmitoyldihydrosphingosine + CoA (low activity) [Couttas 2015]; dihydrosphingosine + stearoyl-CoA -> N-stearoyldihydrosphingosine + CoA (highly preferred substrate) [Couttas 2015]; clear preference for the C18:0 NBD-dihydroceramide synthesis is observed with extracts of human frontal cortex grey matter [Couttas 2015]; CERS1 preferentially catalyzes the transfer of a C18:0 fatty acid, forming C18:0 dihydroceramide (d18:0/18:0 ceramide) [Lim 2016]; stearoyl-CoA + a sphingoid base -> an N-(stearoyl)-sphingoid base + CoA [Separovic 2012, Wang 2017]; stearoyl-CoA + NBD-labelled sphinganine -> N-(stearoyl)-sphinganine + CoA (NBD-labelled sphinganine is (2S,3R)-2-amino-18-((7-nitrobenzo[c][1,2,5]oxadiazol-4-yl)amino)octadecane-1,3-diol) [Kim 2012]; stearoyl-CoA + dihydrosphingosine -> CoA + N-stearoyldihydrosphingosine [Couttas 2016]
Substrates and products in Homo sapiens: stearoyl-CoA + sphinganine -> N-(stearoyl)-sphinganine + CoA [Sridevi 2009]; substrate specificity, overview. CerS1 can use C18:0-CoA but not C18:1-CoA as a substrate [Mizutani 2008]; CERS1-expressing HEK293 cell extracts show a clear preference for utilisation of the C18:0 fatty acid substrate when presented with equimolar concentrations of C16:0, C18:0, C24:0, and C24:1 fatty acid substrates. CERS1 preferentially catalyses the addition of 18-carbon (C18:0) fatty acids to dihydrosphingosine. No activity with lignoceroyl-CA, and poor activity with nervonoyl-CoA. Improvement of a fluorescent assay, using HPLC using C16:0, C18:0, and C24:1 fatty acids and commercially available sphinganine-NBD, i.e. 7-nitro-2-1,3-benzoxadiazole-labelled dihydrosphingosine or (2S,3R)-2-amino-18((7-nitrobenzo[c][1,2,5]oxadiazol-4-yl)amino)octadecane-1-3-diol, as substrates, very accurate and sensitive method for quantification of CERS activity, method evaluation [Couttas 2015]; CERS activity is assayed using LC-MS/MS for product quantification, crude extracts containing cell membranes are firstly prepared from tissues or cultured cells, reactions contain deuterated dihydrosphingosine (or sphingosine) and a fatty acid substrate linked to CoA (C16:0 to C24:0/24:1), detailed method descritpion and evaluation, overview [Lim 2016]; arachidoyl-CoA + dihydrosphingosine -> N-(arachidoyl)-dihydrosphingosine + CoA [Mullen 2012]; oleoyl-CoA + dihydrosphingosine -> N-(oleoyl)-dihydrosphingosine + CoA [Mullen 2012]; stearoyl-CoA + dihydrosphingosine -> N-(stearoyl)-dihydrosphingosine + CoA [Mullen 2012]; stearoyl-CoA + NBD-dihydrosphingosine -> N-(stearoyl)-NBD-dihydroceramide + CoA [Couttas 2016]
Metals and ions in Homo sapiens: Mg2+ (activates) [Sridevi 2009, Lahiri 2009, Couttas 2015]; Mg2+ (2 mM used in assay conditions) [Kim 2012]
Activators (+) in Homo sapiens: cisplatin [Sridevi 2009]; dithiothreitol [Sridevi 2009]
Inhibitors (-) in Homo sapiens: MG132 [Sridevi 2009]; FTY720 (inhibits ceramide synthases and upregulates dihydrosphingosine 1-phosphate formation in human lung endothelial cells. FTY720 is a sphingosine analogue and in clinical trials as an immunomodulator. Multifaceted mode of interaction between FTY720 and CerS. FTY720 inhibits ceramide synthesis using C18-CoA to a greater extent than other acyl-CoAs, dependence on acyl-CoA chain length of inhibition of CerS activity by FTY720. Sphinganine first binds to CerS to form an E-S (CerS-sphinganine) complex, and only after formation of this complex can FTY720 bind. The binding sites of FTY720 and acyl-CoA appear to be distinct, but the interaction between sphinganine binding and FTY720 binding nevertheless impacts the rate of the reaction with respect to acyl-CoA. FTY720 inhibits ceramide synthesis at high sphinganine concentrations in vivo, but not at low concentrations, supporting a complex, possibly allosteric mode of interaction between sphinganine and FTY720 and is consistent with uncompetitive inhibitors being most effective at high substrate concentrations. FTY720 acts as a noncompetitive inhibitor toward C18-CoA. The inhibition of FTY720 toward C18-CoA is allosteric under the normal reaction conditions. Sphingolipid composition of HEK cells treated with FTY720, overview) [Lahiri 2009]; fumonisin B1 [Lahiri 2009, Lim 2016]; in contrast to the dual effects of fumonisin B1, which is only observed in cells overexpressing CerS, FTY720 elevates ceramide levels in untransfected cells [Lahiri 2009]; fumonisin B1 (inhibits the increase in total cellular ceramide induced by UV-C irradiation) [Mullen 2011]; FTY720 (competitive inhibitor) [Kim 2012]
KM in Homo sapiens: 0.0025 mM for dihydrosphingosine (pH and temperature not specified in the publication) [Mullen 2012]
Function in Homo sapiens: metabolism (in HEK-293 cells, both endogenous human CerS1 and ectopically expressed murine CerS1 have rapid basal turnover, the turnover requires CerS1 activity and is regulated by the opposing actions of p38 MAP kinase and protein kinase C (PKC), p38 MAP kinase is a positive regulator of turnover, while PKC is a negative regulator of turnover) [Sridevi 2009]; physiological function (ceramide synthase 1 (CerS1) is the most structurally and functionally distinct from the other CerS enzymes, the enzyme is regulated via a regulatory mechanism that specifically controls the level of CerS1 via ubiquitination and proteasome dependent protein turnover) [Sridevi 2009]; malfunction (upon incubation of HEK cells with inhibitor FTY720, an increase in ceramide levels is observed, with no change in endogenous sphinganine levels. Similar increases are observed for hexosylceramide and sphingomyelin. Moreover, levels of C18-C22-ceramide are significantly increased, as are levels of C18-C22-hexosylceramide and C18-C22-sphingomyelin. This result is consistent with a complex mode of interaction of FTY720 with CerS, perhaps involving an allosteric element that is not preserved in vitro, whereby ceramide synthesis is stimulated in cells despite its inhibition by FTY720 in vitro) [Lahiri 2009]; malfunction (inhibition of CerS is able to protect from cell death. Moreover, this protection occurs downstream or independently of mitochondrial permeabilization. Inhibition of CerS greatly inhibits plasma membrane permeabilization. Individual CerS knockdown does not significantly inhibit total ceramide accumulation. CerS1 knockdown has minimal effects in untreated cells and fails to prevent the accumulation of any Cer species following irradiation. Inhibition of CerS but not de novo synthesis inhibits plasma membrane rupture that is not specific to UV-C irradiation or MCF-7 cells) [Mullen 2011]; metabolism (regulation of sphingolipid metabolism by UV-C irradiation, overview. Ceramide species that are the least abundant (e.g. C18-Cer, C18:1-Cer, C20-Cer, C22:1-Cer, etc.) exhibit the greatest fold increases. More abundant ceramide species (e.g. C16-Cer, C24-Cer, and C24:1-Cer) show more modest fold changes, although they account for much more of the overall increase in ceramides) [Mullen 2011]; physiological function (sphingolipid ceramides are widely implicated in the regulation of programmed cell death or apoptosis. CerS1 regulates C18:0-Cer synthesis) [Mullen 2011]
Function in Homo sapiens: malfunction (profiles of non-hydroxylated and 2-hydroxy-ceramides in transgenic HeLa cells expressing different CerS isozymes and or different specific interfence RNAs, overview) [Mizutani 2008]; physiological function (differences in the expression patterns of CerS family members may play an important role in the production of the CER/2-hydroxy ceramide (CER) compositions of different chain lengths observed in different cell types and even in the altered production that occurring during keratinocyte differentiation) [Mizutani 2008]; physiological function (C18 ceramide synthesized by CERS1 is implicated in apoptosis and lethal autophagy) [Couttas 2015]; physiological function (ceramides are synthesized by ceramide synthases through the addition of a variable length fatty acid to the amine group of a sphingoid base. In mammalian cells, the sphingoid base used for de novo ceramide synthesis is usually the C18:0 lipid dihydrosphingosine. Ceramide synthesis is catalyzed by a family of six ceramide synthases (CERS1-6), each of which preferentially transfers fatty acids of different lengths to the amine group of dihydrosphingosine) [Lim 2016]; malfunction (enzyme knockdown leads to inhibition of photodynamic therapy-induced caspase 3-like activation, of apoptosis and cell death. Enzyme knockdown is associated with global and selective decreases in ceramides and dihydroceramides, in particular C18-, C18:1- and C20-ceramide post-photodynamic therapy) [Separovic 2012]; physiological function (the enzyme regulates apoptotic resistance to photodynamic therapy for cancer treatment) [Separovic 2012]; physiological function (enzyme overexpression in HEK-293 cells increases sensitivity to the chemotherapeutic agents cisplatin, carboplatin, doxorubicin and vincristine. The enzyme is a negative regulator of head and neck squamous cell carcinoma cells) [Mullen 2012]; physiological function (enzyme overexpression inhibits cell viability and induces cell death by activating endoplasmic reticulum stress, which induces lethal autophagy and inhibits PI3K/AKT signal pathway in U-251 and A-172 glioma cells. Enzyme overexpression also increases the sensitivity of U-251 and A-172 glioma cells to teniposide (VM-26)) [Wang 2017]
Expression in Homo sapiens: up-regulated (diverse stresses including chemotherapeutic drugs, UV light and DTT can induce CerS1 turnover) [Sridevi 2009]; up-regulated (UV-C irradiation increases the CerS1 enzyme expression by 1.27fold) [Mullen 2011]
Localisation in Homo sapiens: microsome [Mullen 2011]; cell membrane [Lim 2016]; endoplasmic reticulum [Mullen 2012, Kim 2012]; Golgi apparatus [Mullen 2012]
Source tissue in Homo sapiens: A-549 cell [Sridevi 2009]; HEK-293 cell [Sridevi 2009, Mullen 2012, Kim 2012]; HeLa cell [Sridevi 2009, Mullen 2011]; U-373MG cell [Sridevi 2009]; erythrocyte [Lahiri 2009]; HEK-293T cell [Lahiri 2009]; lung [Lahiri 2009]; breast adenocarcinoma cell [Mullen 2011]; MCF-7 cell [Mullen 2011]; keratinocyte [Mizutani 2008]; expression analysis of the CerS family members during epidermal keratinocyte differentiation, overview. For all CerS family members except CerS1, mRNA expression is detected in undifferentiated keratinocytes [Mizutani 2008]; brain [Couttas 2015, Wang 2017]; neuron (CERS1 is highly expressed in neurons) [Couttas 2015]; U-87MG cell [Couttas 2015]; head and neck squamous cell carcinoma cell [Separovic 2012, Mullen 2012]; UM-SCC-22A cell [Separovic 2012]; brain (highest expression) [Kim 2012]; A-172 cell [Wang 2017]; central nervous system [Wang 2017]; glioma cell [Wang 2017]; U-251MG cell [Wang 2017]
Post-translational modification in Homo sapiens: phosphoprotein (CerS1 is phosphorylated in vivo and activation of protein kinase C increases the phosphorylation of the protein) [Sridevi 2009]; phosphoprotein (the enzyme turnover is regulated by the opposing actions of p38 MAP kinase and protein kinase C (PKC). p38 MAP kinase is a positive regulator of turnover, while PKC is a negative regulator of turnover. The enzyme is phosphorylated in vivo and activation of PKC increases the phosphorylation of the protein) [Sridevi 2009]
Variants in Homo sapiens: H182A/H183A (the mutant shows greatly reduced activity compared to the wild type enzyme) [Sridevi 2009]; in HEK-293 cells, both endogenous human CerS1 and ectopically expressed murine CerS1 have rapid basal turnover, the turnover requires CerS1 activity and is regulated by the opposing actions of p38 MAP kinase and protein kinase C (PKC), p38 MAP kinase is a positive regulator of turnover, while PKC is a negative regulator of turnover. Recombinant isozyme CerS1 sensitizes cells to a wide range of drugs including cisplatin, carboplatin, doxorubicin and vincristine, in contrast to isozymes CerS4 and CerS5. The specific effect of CerS1 is mediated through the activation of the MAP kinase p38 [Sridevi 2009]; profiles of non-hydroxylated and 2-hydroxy-ceramides in transgenic HeLa cells expressing different CerS isozymes and or different specific interfence RNAs, overview [Mizutani 2008]
Subunits in Homo sapiens: x * 39000, FLAG-tagged enzyme, SDS-PAGE [Sridevi 2009]
pH optimum in Homo sapiens: 7.5 (assay at) [Sridevi 2009, Mizutani 2008]; 7.4 (assay at) [Mullen 2011, Couttas 2015, Lim 2016]
Temperature optimum in Homo sapiens: 37 °C (assay at) [Sridevi 2009, Mullen 2011, Mizutani 2008, Couttas 2015, Lim 2016]
Cloning in Homo sapiens: gene CERS1, recombinant overexpression in HEK cells, FTY720 inhibits CerS1 activity to a greater extent than CerS5 in the overexpressing cells [Lahiri 2009]; gene CERS1, quantitative real-time PCR enzyme expression analysis [Mullen 2011]; gene CERS1, recombinant expression in HEK-293T cells, quantitative real-time quantitative PCR enzyme expression analysis [Mizutani 2008]; gene CERS1, recombinant expression in HEK-293 cells [Couttas 2015]; expressed in HEK-293 cells [Couttas 2016]
Application in Homo sapiens: medicine (the enzyme is a molecular target for controlling resistance to photodynamic therapy) [Separovic 2012]; medicine (the combined therapy of enzyme and teniposide VM-26 is a therapeutic strategy for the treatment of human glioma) [Wang 2017]
Names used in Homo sapiens: ceramide synthase 1 [Sridevi 2009, Lahiri 2009, Mullen 2011, Mizutani 2008, Couttas 2015, Lim 2016, Separovic 2012, Mullen 2012, Wang 2017]; CerS1 [Sridevi 2009, Lahiri 2009, Mullen 2011, Mizutani 2008, Couttas 2015, Lim 2016, Separovic 2012, Mullen 2012, Kim 2012, Couttas 2016, Wang 2017]; LASS1 [Mizutani 2008, Mullen 2012, Kim 2012]; longevity assurance homologue 1 [Mizutani 2008]; UOG1 [Mullen 2012]

Protein in Mus musculus: Cers1 (P27545) [Sridevi 2009, Spassieva 2006, Venkataraman 2002]; studied in [Merrill 1993, Mullen 2012, Turpin-Nolan 2019]
Natural substrates and products in Mus musculus: sphinganine + stearoyl-CoA -> N-stearoylsphinganine + CoA [Sridevi 2009]; oleoyl-CoA + sphingolipid -> N-(oleoyl)-sphingolipid + CoA [Mullen 2012]; stearoyl-CoA + a sphingoid base -> an N-(stearoyl)-sphingoid base + CoA [Mullen 2012]; stearoyl-CoA + dihydroceramide -> N-(stearoyl)-dihydroceramide + CoA [Turpin-Nolan 2019]; stearoyl-CoA + sphinganine -> N-(stearoyl)-sphinganine + CoA [Venkataraman 2002]
Substrates and products in Mus musculus: D-erythro-sphinganine + stearoyl-CoA -> N-stearoyl-D-sphinganine + CoA [Merrill 1993]; C18:0 fatty acid CoA, but not cis-C18:1 fatty acid CoAs, are substrates for LASS1 [Spassieva 2006]; sphingosine + stearoyl-CoA -> N-stearoylsphingosine + CoA [Spassieva 2006]; no activity with palmitoyl-CoA [Venkataraman 2002]
Metals and ions in Mus musculus: Mg2+ (activates) [Sridevi 2009]; Mg2+ (2 mM used in assay conditions) [Venkataraman 2002]
Inhibitors (-) in Mus musculus: fumonisin B1 (reversible competitive inhibition, inhibits ceramide synthase in mouse brain microsomes with a competitive-like kinetic behavior with respect to both sphinganine and stearoyl-CoA. Fumonisin B1 inhibits ceramide synthase activity when palmitoyl-CoA, stearoyl-CoA, or lignoceroyl-CoA are used as the co-substrate, cf. EC 2.3.1.297 and 2.3.1.24) [Merrill 1993]; fumonisins block sphingosine biosynthesis by inhibiting the conversion of sphinganine to dihydroceramides, which precedes introduction of the 4,5-trans-double bond of sphingosine. Fumonisins, mycotoxins produced by Fusarium moniliforme and a number of other fungi, cause neuronal degeneration, liver and renal toxicity, cancer, and other injury to animals. Fumonisin Bl inhibits complex sphirqolipid synthesis from galactose and sphinganine, effects on the amounts of free sphingosine and sphinganine and on total complex sphingolipids, overview [Merrill 1993]; fumonisin B1 (an in vitro inhibitor of (dihydro)-ceramide synthase, inhibits wild-type and mutant enzymes in vivo in HeLa cells) [Spassieva 2006]; (1S,2R)-D-erythro-2-(N-myristoylamino)-1-phenyl-1-propanol [Venkataraman 2002]
Ki in Mus musculus: inhibition kinetics [Merrill 1993]
IC50 in Mus musculus: 0.000075 mM for fumonisin B1 (pH 7.4, 25°C) [Merrill 1993]
KM in Mus musculus: 0.003 mM for stearoyl-CoA (pH 7.4, 25°C) [Merrill 1993]; 0.035 mM for D-erythro-sphinganine (pH 7.4, 25°C) [Merrill 1993]
Function in Mus musculus: metabolism (in HEK-293 cells, both endogenous human CerS1 and ectopically expressed murine CerS1 have rapid basal turnover, the turnover requires CerS1 activity and is regulated by the opposing actions of p38 MAP kinase and protein kinase C (PKC), p38 MAP kinase is a positive regulator of turnover, while PKC is a negative regulator of turnover) [Sridevi 2009]; physiological function (ceramide synthase 1 (CerS1) is the most structurally and functionally distinct from the other CerS enzymes, the enzyme is regulated via a regulatory mechanism that specifically controls the level of CerS1 via ubiquitination and proteasome dependent protein turnover) [Sridevi 2009]; evolution (Lag1 (longevity assurance gene 1) homologues, a family of transmembrane proteins found in all eukaryotes, is necessary for (dihydro)ceramide synthesis. All Lag1 homologues contain a highly conserved stretch of 52 amino acids known as the Lag1p motif, sequence comparisons, analysis of functional significance of the conserved Lag1p motif for (dihydro)ceramide synthesis, overview. The Lag1p motif is essential for the enzyme activity of all Lag1 homologues) [Spassieva 2006]; malfunction (enzyme deletion, and the consequent reduction of C18:0 acyl-chain ceramide specifically in skeletal muscle, enhances whole-body glucose metabolism in obesity through increased muscle-derived circulating Fgf21 protein concentrations. Enzyme deficiency protects from insulin resistance) [Turpin-Nolan 2019]; metabolism (the N-(stearoyl)-sphinganine produced by the enzyme most significantly impacts neutral glycosphingolipid synthesis) [Venkataraman 2002]
Expression in Mus musculus: up-regulated (diverse stresses including chemotherapeutic drugs, UV light and DTT can induce CerS1 turnover) [Sridevi 2009]; up-regulated (enzyme expression is increased in skeletal muscle of obese mice) [Turpin-Nolan 2019]
Localisation in Mus musculus: microsome [Merrill 1993, Spassieva 2006]; endoplasmic reticulum [Venkataraman 2002]; Golgi apparatus [Venkataraman 2002]
Source tissue in Mus musculus: brain [Merrill 1993, Mullen 2012]; cerebellum [Merrill 1993]; granule cell [Merrill 1993]; neuron (cerebellar) [Merrill 1993]; lymph node [Mullen 2012]; skeletal muscle [Mullen 2012, Turpin-Nolan 2019]
Post-translational modification in Mus musculus: phosphoprotein (CerS1 is phosphorylated in vivo and activation of protein kinase C increases the phosphorylation of the protein) [Sridevi 2009]
Variants in Mus musculus: H182A/H183A (site-directed mutagenesis) [Sridevi 2009]; in HEK-293 cells, both endogenous human CerS1 and ectopically expressed murine CerS1 have rapid basal turnover, CerS1 proteasomal degradation is ubiquitin mediated. The turnover requires CerS1 activity and is regulated by the opposing actions of p38 MAP kinase and protein kinase C (PKC), p38 MAP kinase is a positive regulator of turnover, while PKC is a negative regulator of turnover. Recombinantly expressed murine isozyme CerS1 sensitizes cells to a wide range of drugs including cisplatin, carboplatin, doxorubicin and vincristine, incontrast to isozymes CerS4 and CerS5. The specific effect of CerS1 is mediated through the activation of the MAP kinase p38 [Sridevi 2009]; D210N (site-directed mutagenesis, mutation in the Lag1p motif, the mutant shows highly reduced activity, but the mutation does not affect its fatty acid chain-length specificity) [Spassieva 2006]; D213N (site-directed mutagenesis, mutation in the Lag1p motif, the mutant shows highly reduced activity, but the mutation does not affect its fatty acid chain-length specificity) [Spassieva 2006]; H182D (site-directed mutagenesis, mutation in the Lag1p motif, the mutant shows highly reduced activity, but the mutation does not affect its fatty acid chain-length specificity) [Spassieva 2006]; H183D (site-directed mutagenesis, mutation in the Lag1p motif, the mutant shows highly reduced activity, but the mutation does not affect its fatty acid chain-length specificity) [Spassieva 2006]; H220D (site-directed mutagenesis, mutation in the Lag1p motif, the mutant shows highly reduced activity, but the mutation does not affect its fatty acid chain-length specificity) [Spassieva 2006]; K220L (site-directed mutagenesis, mutation in the Lag1p motif, the mutant enzyme is able to increase cellular C18 and C18:1 ceramide levels to a similar or slightly lesser extent than wild-type LASS1, the mutation does not affect the fatty acid chain-length specificity) [Spassieva 2006]; L189E (site-directed mutagenesis, mutation in the Lag1p motif, the mutant shows highly reduced activity, but the mutation does not affect its fatty acid chain-length specificity) [Spassieva 2006]; L216E (site-directed mutagenesis, mutation in the Lag1p motif, the mutant shows highly reduced activity, but the mutation does not affect its fatty acid chain-length specificity) [Spassieva 2006]; L254E (site-directed mutagenesis, mutation in the Lag1p motif, the mutant shows highly reduced activity, but the mutation does not affect its fatty acid chain-length specificity) [Spassieva 2006]
Variants in Mus musculus: L254M (site-directed mutagenesis, mutation in the Lag1p motif, the mutant shows highly reduced activity, but the mutation does not affect its fatty acid chain-length specificity) [Spassieva 2006]; the some mutants shows altered specificity with substrates of different chain lengths, overview [Spassieva 2006]; S193A (site-directed mutagenesis, mutation in the Lag1p motif, the mutant enzyme is able to increase cellular C18 and C18:1 ceramide levels to a similar or slightly lesser extent than wild-type LASS1, mutation does not affect the fatty acid chain-length specificity) [Spassieva 2006]; S231A (site-directed mutagenesis, mutation in the Lag1p motif, the mutant shows highly reduced activity, but the mutation does not affect its fatty acid chain-length specificity) [Spassieva 2006]
pH optimum in Mus musculus: 7.5 (assay at) [Sridevi 2009]; 7.4 (assay at) [Merrill 1993, Spassieva 2006]
Temperature optimum in Mus musculus: 37 °C (assay at) [Sridevi 2009, Spassieva 2006]; 25 °C (assay at) [Merrill 1993]
Cloning in Mus musculus: gene CERS1, ectopic expression of N-terminally FLAG3-tagged CerS1 in HEK-293 or HeLa cells, recombinant expression of enzyme mutant H182A/H183A [Sridevi 2009]; transient recombinant expression of N-terminally FLAG-tagged wild-type and mutant enzymes in HeLa cells, overexpression of wild-type LASS1 increases cellular levels of C18 and C18:1 ceramides by 10fold [Spassieva 2006]; expressed in HEK-293T cells [Venkataraman 2002]
Names used in Mus musculus: ceramide synthase 1 [Sridevi 2009, Spassieva 2006, Mullen 2012, Turpin-Nolan 2019]; CerS1 [Sridevi 2009, Spassieva 2006, Mullen 2012, Turpin-Nolan 2019]; ceramide synthase [Merrill 1993]; see also EC 2.3.1.24 and EC 2.3.1.297 [Merrill 1993]; (dihydro)-ceramide synthase [Spassieva 2006]; LASS1 [Spassieva 2006, Mullen 2012]; longevity assurance homologue 1 of yeast Lag1 [Spassieva 2006]; UOG1 [Spassieva 2006, Mullen 2012]; (dihydro)ceramide synthase [Venkataraman 2002]; UOG1 (gene name, upstream of growth and differentiation factor-1) [Venkataraman 2002]

Protein in Schizosaccharomyces pombe: lac1 (O59735), lag1 (P78970) (lac1 (O59735): cf. EC 2.3.1.24; lag1 (P78970): cf. EC 2.3.1.24) [Flor-Parra 2021]
Natural substrates and products in Schizosaccharomyces pombe: fission-yeast-specific ceramides are dihydroceramides (DH-Cer). Schizosaccahromyces pombe lipid A (DH-Cer1) is a short-chain DH-Cer, while lipids B (DH-Cer2) and C (DH-Cer3) are long-chain DH-Cer [Flor-Parra 2021]; stearoyl-CoA + dihydrosphinganine -> N-(stearoyl)-dihydroceramide + CoA [Flor-Parra 2021]
Function in Schizosaccharomyces pombe: metabolism (ceramide synthase is composed of three different subunits, namely Lac1, Lag1, and the regulatory subunit Lip1. Both Lac1 and Lag1 catalyze N-acylation of dihydrosphingosine (DHS) or phytosphingosine (PHS) to a C26 fatty acid, producing dihydroceramide (DHCer, or Cer-A) or phytoceramide (PHCer or Cer-B). Specific ceramide and sphingolipid species produced by Lac1 are required for normal control of cell growth and size in fission yeast. It is possible that fission yeast Lac1 carries major weight in ceramide and complex sphingolipid canonical production, while Lag1 is only necessary for specific situations) [Flor-Parra 2021]; Lac1, Lag1, and Lip1 are subunits of ceramide synthase 1 in yeast. Lac1 and Lag1 interact in vivo [Flor-Parra 2021]; physiological function (all cells require mechanisms to measure growth and trigger cell division when sufficient growth has occurred. Fission yeast grows in length by linear extension during G2 and divides at a constant cell size. Ceramide synthase subunit Lac1 regulates cell growth and size in fission yeast. Both Lac1 and Lag1 catalyze N-acylation of dihydrosphingosine (DHS) or phytosphingosine (PHS) to a C26 fatty acid, producing dihydroceramide (DHCer, or Cer-A) or phytoceramide (PHCer or Cer-B). Specific ceramide and sphingolipid species produced by Lac1 are required for normal control of cell growth and size in fission yeast, while Lag1 is not. Enzymes Lac1 and Lag1 generate different species of ceramides and complex sphingolipids) [Flor-Parra 2021]
Localisation in Schizosaccharomyces pombe: endoplasmic reticulum (fission yeast Lac1 and Lag1 co-localize at the endoplasmic reticulum, but their ER localizations are not interdependent) [Flor-Parra 2021]; endoplasmic reticulum (fission yeast Lac1 and Lag1 co-localize at the endoplasmic reticulum, but their endoplasmic reticulum localizations are not interdependent) [Flor-Parra 2021]
Variants in Schizosaccharomyces pombe: double deletion of lac1DELTA and lag1DELTA is inviable in normal conditions. Single mutant lac1DELTA, but not lag1DELTA, shows strong defects in cell proliferation at all temperatures in a spot assay. Growth defects of lac1DELTA are also observed when the cells are grown in liquid media. Growing cells at 25°C reveal a strong decrease in cell length at division in lac1DELTA cells. The decrease in cell size in lac1DELTA cells is partially reduced at 36°C. The Lag1 mutation has no significant effect on cell size at division in any condition tested [Flor-Parra 2021]; double deletion of lac1DELTA and lag1DELTA is inviable in normal conditions. Single mutant lac1DELTA, but not lag1DELTA, shows strong defects in cell proliferation at all temperatures in a spot assay. Growing cells at 25°C reveal a strong decrease in cell length at division in lac1DELTA cells. The decrease in cell size in lac1DELTA cells is partially reduced at 36°C. The Lag1 mutation has no significant effect on cell size at division in any condition tested [Flor-Parra 2021]
Cloning in Schizosaccharomyces pombe: gene lac1, recombinant expression of C-terminally GFP-tagged enzyme, GFP or Tomato tagging at the C-terminus does not interfer with Lag1 localization in the cell, while GFP tagging interfers with Lac1 localization leading to a peculiar enzyme localization pattern [Flor-Parra 2021]; gene lag1, recombinant expression of C-terminally GFP- or Tomato-tagged enzyme, GFP or Tomato tagging at the C-terminal does not interfer with Lag1 localization in the cell, while GFP tagging interfers with Lac1 localization leading to a peculiar enzyme localization pattern [Flor-Parra 2021]
Names used in Schizosaccharomyces pombe: LAC1 [Flor-Parra 2021]; LAG1 [Flor-Parra 2021]; sphingosine N-acyltransferase LAC1 (SwissProt) [Flor-Parra 2021]; sphingosine N-acyltransferase LAG1 (SwissProt) [Flor-Parra 2021]

References:
[Sridevi 2009] Sridevi, P.; Alexander, H.; Laviad, E.L.; Pewzner-Jung, Y.; Hannink, M.; Futerman, A.H.; Alexander, S. Ceramide synthase 1 is regulated by proteasomal mediated turnover (2009), Biochim. Biophys. Acta, 1793, 1218-1227 .
[Merrill 1993] Merrill, A.H.; van Echten, G.; Wang, E.; Sandhoff, K. Fumonisin B1 inhibits sphingosine (sphinganine) N-acyltransferase and de novo sphingolipid biosynthesis in cultured neurons in situ (1993), J. Biol. Chem., 268, 27299-27306 .
[Spassieva 2006] Spassieva, S.; Seo, J.G.; Jiang, J.C.; Bielawski, J.; Alvarez-Vasquez, F.; Jazwinski, S.M.; Hannun, Y.A.; Obeid, L.M. Necessary role for the Lag1p motif in (dihydro)ceramide synthase activity (2006), J. Biol. Chem., 281, 33931-33938 .
[Lahiri 2009] Lahiri, S.; Park, H.; Laviad, E.L.; Lu, X.; Bittman, R.; Futerman, A.H. Ceramide synthesis is modulated by the sphingosine analog FTY720 via a mixture of uncompetitive and noncompetitive inhibition in an Acyl-CoA chain length-dependent manner (2009), J. Biol. Chem., 284, 16090-16098 .
[Mullen 2011] Mullen, T.D.; Jenkins, R.W.; Clarke, C.J.; Bielawski, J.; Hannun, Y.A.; Obeid, L.M. Ceramide synthase-dependent ceramide generation and programmed cell death involvement of salvage pathway in regulating postmitochondrial events (2011), J. Biol. Chem., 286, 15929-15942 .
[Mizutani 2008] Mizutani, Y.; Kihara, A.; Chiba, H.; Tojo, H.; Igarashi, Y. 2-Hydroxy-ceramide synthesis by ceramide synthase family enzymatic basis for the preference of FA chain length (2008), J. Lipid Res., 49, 2356-2364 .
[Couttas 2015] Couttas, T.A.; Lim, X.Y.; Don, A.S. A three-step assay for ceramide synthase activity using a fluorescent substrate and HPLC (2015), Lipids, 50, 101-109 .
[Lim 2016] Lim, X.Y.; Pickford, R.; Don, A.S. Assaying ceramide synthase activity in vitro and in living cells using liquid chromatography-mass spectrometry (2016), Methods Mol. Biol., 1376, 11-22 .
[Separovic 2012] Separovic, D.; Breen, P.; Joseph, N.; Bielawski, J.; Pierce, J.S.; VAN Buren, E.; Gudz, T.I. siRNA-mediated down-regulation of ceramide synthase 1 leads to apoptotic resistance in human head and neck squamous carcinoma cells after photodynamic therapy (2012), Anticancer Res., 32, 2479-2485 .
[Mullen 2012] Mullen, T.D.; Hannun, Y.A.; Obeid, L.M. Ceramide synthases at the centre of sphingolipid metabolism and biology (2012), Biochem. J., 441, 789-802.
[Turpin-Nolan 2019] Turpin-Nolan, S.M.; Hammerschmidt, P.; Chen, W.; Jais, A.; Timper, K.; Awazawa, M.; Brodesser, S.; Bruening, J.C. CerS1-derived C18 0 ceramide in skeletal muscle promotes obesity-induced insulin resistance (2019), Cell Rep., 26, 1-10.e7 .
[Venkataraman 2002] Venkataraman, K.; Riebeling, C.; Bodennec, J.; Riezman, H.; Allegood, J.C.; Sullards, M.C.; Merrill, A.H.Jr.; Futerman, A.H. Upstream of growth and differentiation factor 1 (uog1), a mammalian homolog of the yeast longevity assurance gene 1 (LAG1), regulates N-stearoyl-sphinganine (C18-(dihydro)ceramide) synthesis in a fumonisin B1-independent manner in mammalian cells (2002), J. Biol. Chem., 277, 35642-35649 .
[Kim 2012] Kim, H.J.; Qiao, Q.; Toop, H.D.; Morris, J.C.; Don, A.S. A fluorescent assay for ceramide synthase activity (2012), J. Lipid Res., 53, 1701-1707 .
[Couttas 2016] Couttas, T.; Don, A. Fluorescent assays for ceramide synthase activity (2016), Methods Mol. Biol., 1376, 23-33 .
[Wang 2017] Wang, Z.; Wen, L.; Zhu, F.; Wang, Y.; Xie, Q.; Chen, Z.; Li, Y. Overexpression of ceramide synthase 1 increases C18-ceramide and leads to lethal autophagy in human glioma (2017), Oncotarget, 8, 104022-104036 .
[Flor-Parra 2021] Flor-Parra, I.; Sabido-Bozo, S.; Ikeda, A.; Hanaoka, K.; Aguilera-Romero, A.; Funato, K.; Muniz, M.; Lucena, R. The ceramide synthase subunit Lac1 regulates cell growth and size in fission yeast (2021), Int. J. Mol. Sci., 23, 303.